The Bacteriocin Immunity Protein (BIP) Family (TC 9.A.38)
=========================================================

Transporter Classification Database family. Class 9: Incompletely Characterized Transport Systems; subclass 9.A: Recognized transporters of unknown biochemical mechanism. 2 transport systems.

9.A.38.1.1  Bacteriocin immunity protein, Bip. (Exports bacteriocins and causes resistance to antibiotics such as tetracycline, penicillin and triclosan). Upregulated by exposure to antibiotics (Matsumoto-Nakano and Kuramitsu, 2006)Gram-positive bacteriaBip of Streptococcus mutans (Q8DS96)
Substrates: bacteriocin, penicillin, tetracycline, triclosan
Protein: Q8DS96 - Bip aka BLpL-like - Streptococcus mutans - 4 TMS - Cell outer membrane / Multi-pass membrane protein
PMIDs: 12397186

9.A.38.1.2  Immunity protein BlpL
Example: BlpL of Streptococcus pneumoniae [Firmicutes]
Substrates: bacteriocin
Protein: C1C5Q7 - Immunity protein BlpL - Streptococcus pneumoniae (strain 70585) - 4 TMS